# Glyparamide (USAN)
KEGG drug D04356

Properties:
* Formula: C15H16ClN3O3S
* Exact mass: 353.0601
* Mol weight: 353.82

Efficacy:
* Antidiabetic

Class:
* Antidiabetic agent
* DG01508  Sulfonylurea receptor agonist
* DG01734  Sulfonylurea
* DG02044  Hypoglycemic agent
* DG01734  Sulfonylurea

Classification:
* Drug groups > Antidiabetic agent > DG01508  Sulfonylurea receptor agonist > DG01734  Sulfonylurea
* Drug groups > Antidiabetic agent > DG02044  Hypoglycemic agent > DG01734  Sulfonylurea

Cross-references:
* CAS: 5581-42-0
* PubChem: 47206262
* LigandBox: D04356
* NIKKAJI: J9.554K
